Microcystins
Rajiformes, Comparative Toxicogenomics Database, MeSH D052998

Interactions in context:
- SLCO1D1 protein results in increased uptake of Microcystins (PMID 20472527)
